Organism: Mus musculus
Source: MitoCarta3.0 (Rath et al. 2021, PMID:33174596)

Complex III (16):
Bcs1l, Uqcr10, Uqcrh, Uqcrc1, Uqcrq, Uqcr11, mt-Cytb, Uqcrb, Uqcc2, Uqcrfs1, Uqcrc2, Cyc1, Lyrm7, Ttc19, Uqcc1, Uqcc3

Subunits (102):
Atp5f1a, Atp5f1b, Atp5f1c, Atp5f1d, Atp5f1e, Atp5if1, Atp5mc1, Atp5mc2, Atp5mc3, Atp5me, Atp5mf, Atp5mg, Atp5mj, Atp5mk, Atp5pb, Atp5pd, Atp5pf, Atp5po, Cox4i1, Cox4i2, Cox5a, Cox5b, Cox6a1, Cox6a2, Cox6b1,
Cox6b2, Cox6c, Cox7a1, Cox7a2, Cox7a2l, Cox7b, Cox7c, Cox8a, Cox8b, Cox8c, Coxfa4, Cyc1, Cycs, Cyct, Dmac2l, Hccs, mt-Atp6, mt-Atp8, mt-Co1, mt-Co2, mt-Co3, mt-Cytb, mt-Nd1, mt-Nd2, mt-Nd3,
mt-Nd4, mt-Nd4l, mt-Nd5, mt-Nd6, Ndufa1, Ndufa10, Ndufa11, Ndufa12, Ndufa13, Ndufa2, Ndufa3, Ndufa5, Ndufa6, Ndufa7, Ndufa8, Ndufa9, Ndufab1, Ndufb10, Ndufb11, Ndufb2, Ndufb3, Ndufb4, Ndufb5, Ndufb6, Ndufb7,
Ndufb8, Ndufb9, Ndufc1, Ndufc2, Ndufs1, Ndufs2, Ndufs3, Ndufs4, Ndufs5, Ndufs6, Ndufs7, Ndufs8, Ndufv1, Ndufv2, Ndufv3, Sdha, Sdhb, Sdhc, Sdhd, Uqcr10, Uqcr11, Uqcrb, Uqcrc1, Uqcrc2, Uqcrfs1,
Uqcrh, Uqcrq

Complex V (26):
- Atp5f1a (ATP synthase F1 subunit alpha)
- Atp5f1b (ATP synthase F1 subunit beta)
- Atp5f1c (ATP synthase F1 subunit gamma)
- Atp5f1d (ATP synthase F1 subunit delta)
- Atp5f1e (ATP synthase F1 subunit epsilon)
- Atp5if1 (ATP synthase inhibitory factor subunit 1)
- Atp5mc1 (ATP synthase membrane subunit c locus 1)
- Atp5mc2 (ATP synthase membrane subunit c locus 2)
- Atp5mc3 (ATP synthase membrane subunit c locus 3)
- Atp5me (ATP synthase membrane subunit e)
- Atp5mf (ATP synthase membrane subunit f)
- Atp5mg (ATP synthase membrane subunit g)
- Atp5mj (ATP synthase membrane subunit j)
- Atp5mk (ATP synthase membrane subunit k)
- Atp5pb (ATP synthase peripheral stalk-membrane subunit b)
- Atp5pd (ATP synthase peripheral stalk subunit d)
- Atp5pf (ATP synthase peripheral stalk subunit F6)
- Atp5po (ATP synthase peripheral stalk subunit OSCP)
- Atpaf1 (ATP synthase mitochondrial F1 complex assembly factor 1)
- Atpaf2 (ATP synthase mitochondrial F1 complex assembly factor 2)
- Atpsckmt (ATP synthase C subunit lysine N-methyltransferase)
- Dmac2l (distal membrane arm assembly component 2 like)
- Fmc1 (formation of mitochondrial complex V assembly factor 1)
- mt-Atp6 (ATP synthase 6, mitochondrial)
- mt-Atp8 (ATP synthase 8, mitochondrial)
- Tmem70 (transmembrane protein 70)

Complex IV (50):
- Sco1 (SCO1 cytochrome c oxidase assembly protein)
- Cox18 (cytochrome c oxidase assembly protein 18)
- Cox6b1 (cytochrome c oxidase, subunit 6B1)
- Coa4 (cytochrome c oxidase assembly factor 4)
- mt-Co1 (cytochrome c oxidase I, mitochondrial)
- Cmc1 (C-X9-C motif containing 1)
- Cox4i2 (cytochrome c oxidase subunit 4I2)
- Cox15 (cytochrome c oxidase assembly protein 15)
- Cox14 (cytochrome c oxidase assembly protein 14)
- Cox7a2 (cytochrome c oxidase subunit 7A2)
- Cox16 (cytochrome c oxidase assembly protein 16)
- Cox7c (cytochrome c oxidase subunit 7C)
- Cox6a2 (cytochrome c oxidase subunit 6A2)
- Coa5 (cytochrome C oxidase assembly factor 5)
- Cep89 (centrosomal protein 89)
- Cox5a (cytochrome c oxidase subunit 5A)
- Coa3 (cytochrome C oxidase assembly factor 3)
- Taco1 (translational activator of mitochondrially encoded cytochrome c oxidase I)
- Pet117 (PET117 homolog)
- Smim20 (small integral membrane protein 20)
- Higd1a (HIG1 domain family, member 1A)
- Cox19 (cytochrome c oxidase assembly protein 19)
- Coxfa4 (cytochrome c oxidase associated subunit FA4)
- Cox11 (cytochrome c oxidase assembly protein 11, copper chaperone)
- Cox8c (cytochrome c oxidase subunit 8C)
- Cox5b (cytochrome c oxidase subunit 5B)
- Cox8a (cytochrome c oxidase subunit 8A)
- Pnkd (paroxysmal nonkinesiogenic dyskinesia)
- Coa7 (cytochrome c oxidase assembly factor 7)
- Cox6a1 (cytochrome c oxidase subunit 6A1)
- Cox20 (cytochrome c oxidase assembly protein 20)
- Pet100 (PET100 homolog)
- Cox7a1 (cytochrome c oxidase subunit 7A1)
- Cox7b (cytochrome c oxidase subunit 7B)
- Coa6 (cytochrome c oxidase assembly factor 6)
- Cox17 (cytochrome c oxidase assembly protein 17, copper chaperone)
- mt-Co2 (cytochrome c oxidase II, mitochondrial)
- Tmem177 (transmembrane protein 177)
- Cox6b2 (cytochrome c oxidase subunit 6B2)
- Timm21 (translocase of inner mitochondrial membrane 21)
- Cox10 (heme A:farnesyltransferase cytochrome c oxidase assembly factor 10)
- Sco2 (SCO2 cytochrome c oxidase assembly protein)
- Cox4i1 (cytochrome c oxidase subunit 4I1)
- Surf1 (surfeit gene 1)
- Cox6c (cytochrome c oxidase subunit 6C)
- Coa8 (cytochrome c oxidase assembly factor 8)
- Cox8b (cytochrome c oxidase subunit 8B)
- Cox7a2l (cytochrome c oxidase subunit 7A2 like)
- mt-Co3 (cytochrome c oxidase III, mitochondrial)
- Cmc2 (C-X9-C motif containing 2)

Complex II (8):
Sdhaf3 Sdhb Sdhaf2 Sdhc Sdha Sdhd Sdhaf1 Sdhaf4

Assembly factors (67):
Ndufaf3, Dmac1, Cox19, Cox16, Coa7, Uqcc3, Ndufaf6, Sdhaf4, Uqcc2, Smim20, Ndufaf7, Timmdc1, Lyrm2, Coa4, Sdhaf1, Higd2a, Bcs1l, Cox11, Ecsit, Lyrm7, Tmem177, Atpaf2, Sco2, Uqcc1, Acad9,
Tmem70, Higd1a, Ndufaf2, Pet100, Cmc2, Dmac2, Ndufaf5, Atpaf1, Cox20, Cox14, Nubpl, Coa5, Foxred1, Ttc19, Tmem126b, Ndufaf8, Taco1, Cmc1, Rab5if, Pet117, Ndufaf4, Cox10, Sdhaf2, Pnkd, Coa8,
Coa6, Sdhaf3, Cox18, Atpsckmt, Tmem126a, Cox17, Timm21, Cox15, Surf1, Aifm1, Tmem186, Ndufaf1, Sco1, Fmc1, Cep89, Coa3, Cox7a2l

Complex I (64):
Acad9, Aifm1, Dmac1, Dmac2, Ecsit, Foxred1, Lyrm2, mt-Nd1, mt-Nd2, mt-Nd3, mt-Nd4, mt-Nd4l, mt-Nd5, mt-Nd6, Ndufa1, Ndufa10, Ndufa11, Ndufa12, Ndufa13, Ndufa2, Ndufa3, Ndufa5, Ndufa6, Ndufa7, Ndufa8,
Ndufa9, Ndufab1, Ndufaf1, Ndufaf2, Ndufaf3, Ndufaf4, Ndufaf5, Ndufaf6, Ndufaf7, Ndufaf8, Ndufb10, Ndufb11, Ndufb2, Ndufb3, Ndufb4, Ndufb5, Ndufb6, Ndufb7, Ndufb8, Ndufb9, Ndufc1, Ndufc2, Ndufs1, Ndufs2, Ndufs3,
Ndufs4, Ndufs5, Ndufs6, Ndufs7, Ndufs8, Ndufv1, Ndufv2, Ndufv3, Nubpl, Timmdc1, Tmem126a, Tmem126b, Tmem186, Tmem70

Respirasome assembly (4):
Higd2a, Rab5if, Cox7a2l, Higd1a

Cytochrome C (3):
Cycs, Cyct, Hccs

Mitochondrial pathway: OXPHOS
Parent terms: is a MitoCarta3.0 mitochondrial proteome
Child terms with annotated genes: Complex III (16); OXPHOS subunits (102); Complex V (26); Complex IV (50); Complex II (8); OXPHOS assembly factors (67); Complex I (64); Respirasome assembly (4); Cytochrome C (3)
